(S)-dichlorprop dioxygenase (2-oxoglutarate)
Rhea reaction RHEA:37831

Enzyme classification: EC 1.14.11.43, (S)-dichlorprop dioxygenase (2-oxoglutarate)
Equation: (S)-2-(4-chloro-2-methylphenoxy)propanoate + 2-oxoglutarate + O2 = 2-methyl-4-chlorophenol + pyruvate + succinate + CO2
Participants:
- (S)-2-(4-chloro-2-methylphenoxy)propanoate: CHEBI:75285; formula C10H10ClO3, charge -1; SMILES Cc1cc(Cl)ccc1O[C@@H](C)C(=O)[O-]
- 2-oxoglutarate [2-oxoglutarate(2−)]: CHEBI:16810; formula C5H4O5, charge -2; SMILES O=C([O-])CCC(=O)C(=O)[O-]
- O2 [dioxygen]: CHEBI:15379; formula O2, charge 0; SMILES O=O
- 2-methyl-4-chlorophenol [4-chloro-2-methylphenol]: CHEBI:1800; formula C7H7ClO, charge 0; SMILES Cc1cc(Cl)ccc1O
- pyruvate: CHEBI:15361; formula C3H3O3, charge -1; SMILES CC(=O)C(=O)[O-]
- succinate [succinate(2−)]: CHEBI:30031; formula C4H4O4, charge -2; SMILES O=C([O-])CCC(=O)[O-]
- CO2 [carbon dioxide]: CHEBI:16526; formula CO2, charge 0; SMILES O=C=O
Reaction SMILES (left to right): CC1=C(O[C@@H](C)C(=O)[O-])C=CC(Cl)=C1.O=C([O-])CCC(=O)C(=O)[O-].O=O>>CC1=C(O)C=CC(Cl)=C1.CC(=O)C(=O)[O-].O=C([O-])CCC(=O)[O-].O=C=O
Status: approved, chemically balanced.
Cross-references: MetaCyc RXN-14820; KEGG R10527

Enzymes curated in Swiss-Prot (2 proteins, 2 organisms):
- Delftia acidovorans (Pseudomonas acidovorans) (Comamonas acidovorans): sdpA, (S)-phenoxypropionate/alpha-ketoglutarate-dioxygenase (P83309; experimental)
- Sphingobium herbicidovorans (strain ATCC 700291 / DSM 11019 / CCUG 56400 / KCTC 2939 / LMG 18315 / NBRC 16415 / MH) (Sphingomonas herbicidovorans): sdpA, (S)-phenoxypropionate/alpha-ketoglutarate-dioxygenase (Q700X4; experimental; PMID:16731970, PMID:16820480)

Literature: PMID:16731970, PMID:16820480, PMID:12501996
